anthanthrene
Danio rerio, Comparative Toxicogenomics Database, MeSH C001575

Anthanthrene results in increased expression of protein:
- cyp1a (PMID 29094189)

Effects on cell and tissue processes:
- [anthanthrene affects larval behavior] which affects chemosensory behavior (PMID 29094189)
- anthanthrene affects larval behavior (PMID 29094189)
- [anthanthrene affects larval behavior] which affects optomotor response (PMID 29094189)
